# Inosine
Organism: Mus musculus

Receptors in cell-cell communication lists:
Slc29a1 (Equilibrative nucleoside transporter 1): listed by MEBOCOST; metabolite transporter
Slc29a2 (Equilibrative nucleoside transporter 2): listed by MEBOCOST; metabolite transporter